MNXR181228: alcohol dehydrogenase [NAD(P)+]

Reaction: (1S,2S,4R)-endo-fenchol + NADP(+) = H(+) + NADPH + Phellandral
Mass and charge balanced.
EC numbers: 1.1.1.71 (alcohol dehydrogenase [NAD(P)(+)])

The same reaction in each source database:
- ModelSEED rxn35892 (alcohol dehydrogenase [NAD(P)+]; ALCOHOL-DEHYDROGENASE-NADP+-RXN.c.metaexp.CPD-12467_CPD-685_NADP_NADPH; alcohol dehydrogenase [NAD(P)]; alcohol:NAD(P)+ oxidoreductase; aldehyde reductase (NADPH/NADH); retinal reductase): NADP + Fenchyl alcohol = NADPH + H+ + 4-isopropylcyclohexenecarbaldehyde
